Reaction: Deacetylcucurbitacin C + Acetyl-CoA <=> Cucurbitacin C + CoA
KEGG reaction R12845

Equation
Deacetylcucurbitacin C + Acetyl-CoA <=> Cucurbitacin C + CoA

Compounds
  CoA (C00010, C21H36N7O16P3S)
  Acetyl-CoA (C00024, C23H38N7O17P3S)
  Cucurbitacin C (C08795, C32H48O8)
  Deacetylcucurbitacin C (C22435, C30H46O7)

Substrate-product pairs
  Cucurbitacin C / Deacetylcucurbitacin C (RC03562)

Pathways
  Biosynthesis of various alkaloids (map00996)
  Biosynthesis of secondary metabolites (map01110)

Enzymes
  (EC 2.3.1.-)

Orthologs
  cucurbitacin acetyltransferase (ACT, K25491)

Comment
  deacetylcucurbitacin C acetyltransferase
